Acquired Meningomyelocele
Organism: Homo sapiens
Source: DisGeNet, disease

Members (4):
1. ALDH1A2, MTHFR, SOD1, SOD2